cyclobis-(1rarr6)-alpha-nigerosyl biosynthesis (MetaCyc pathway; reactions matched in BKMS-react)

- isomaltosyltransferase (EC 2.4.1.387): 2 alpha-Isomaltosyl-(1->4)-maltotriose <=> alpha-Isomaltosyl-(1->3)-alpha-isomaltosyl-(1->4)-maltotriose + Maltotriose
   note: natural substrates
   ids: MetaCyc RXN-22635; BRENDA BR53422
- 1,4-alpha-glucan 6-alpha-glucosyltransferase (EC 2.4.1.24): maltotetraose = isomaltosyl-(1rarr4)-maltotriose + maltotriose
   note: natural substrates
   ids: MetaCyc RXN-22634
- isomaltosyltransferase (EC 2.4.1.387): alpha-Isomaltosyl-(1->3)-alpha-isomaltosyl-(1->4)-maltotriose <=> Cyclobis-1,6-alpha-nigerosyl + Maltotriose
   note: natural substrates
   ids: MetaCyc RXN-22636; BRENDA BR53423
Gene names in square brackets are Swiss-Prot proteins with that EC number.